1-Methyl-4-phenyl-1,2,3,6-tetrahydropyridine
Rattus norvegicus, Comparative Toxicogenomics Database, MeSH D015632

1-Methyl-4-phenyl-1,2,3,6-tetrahydropyridine results in increased expression of protein:
- Ddit3, Nos2, Ptgs2 (PMID 22940226)
- Il1b, Tnf (PMID 25053526)
- Grin1 (PMID 23538867)

1-Methyl-4-phenyl-1,2,3,6-tetrahydropyridine results in increased expression of mRNA:
- Grin1, Sp1 (PMID 23538867)
- Il1b, Tnf (PMID 22940226)

1-Methyl-4-phenyl-1,2,3,6-tetrahydropyridine results in decreased expression of mRNA:
- Il1a, Il6 (PMID 22940226)

1-Methyl-4-phenyl-1,2,3,6-tetrahydropyridine results in decreased activity of protein:
- Cat (PMID 25053526)

1-Methyl-4-phenyl-1,2,3,6-tetrahydropyridine affects the localization of protein:
- Rela (PMID 22940226)

1-Methyl-4-phenyl-1,2,3,6-tetrahydropyridine results in increased expression of mRNA alternative form:
- Snca (PMID 19857570)

Interactions in context:
- Ceftriaxone inhibits the reaction [1-Methyl-4-phenyl-1,2,3,6-tetrahydropyridine results in decreased activity of CAT protein] (PMID 25053526)
- ropinirole inhibits the reaction [1-Methyl-4-phenyl-1,2,3,6-tetrahydropyridine results in decreased activity of CAT protein] (PMID 25053526)
- ropinirole promotes the reaction [Ceftriaxone inhibits the reaction [1-Methyl-4-phenyl-1,2,3,6-tetrahydropyridine results in decreased activity of CAT protein]] (PMID 25053526)
- guggulu extract inhibits the reaction [1-Methyl-4-phenyl-1,2,3,6-tetrahydropyridine results in increased expression of DDIT3 protein] (PMID 22940226)
- nimesulide inhibits the reaction [1-Methyl-4-phenyl-1,2,3,6-tetrahydropyridine results in increased expression of DDIT3 protein] (PMID 22940226)
- astaxanthine inhibits the reaction [1-Methyl-4-phenyl-1,2,3,6-tetrahydropyridine results in increased expression of GRIN1 mRNA] (PMID 23538867)
- astaxanthine inhibits the reaction [1-Methyl-4-phenyl-1,2,3,6-tetrahydropyridine results in increased expression of GRIN1 protein] (PMID 23538867)
- astaxanthine promotes the reaction [mithramycin A inhibits the reaction [1-Methyl-4-phenyl-1,2,3,6-tetrahydropyridine results in increased expression of GRIN1 mRNA]] (PMID 23538867)
- astaxanthine promotes the reaction [mithramycin A inhibits the reaction [1-Methyl-4-phenyl-1,2,3,6-tetrahydropyridine results in increased expression of GRIN1 protein]] (PMID 23538867)
- [mithramycin A co-treated with astaxanthine] inhibits the reaction [1-Methyl-4-phenyl-1,2,3,6-tetrahydropyridine results in increased expression of GRIN1 protein] (PMID 23538867)
- mithramycin A inhibits the reaction [1-Methyl-4-phenyl-1,2,3,6-tetrahydropyridine results in increased expression of GRIN1 mRNA] (PMID 23538867)
- mithramycin A inhibits the reaction [1-Methyl-4-phenyl-1,2,3,6-tetrahydropyridine results in increased expression of GRIN1 protein] (PMID 23538867)
- mithramycin A promotes the reaction [astaxanthine inhibits the reaction [1-Methyl-4-phenyl-1,2,3,6-tetrahydropyridine results in increased expression of GRIN1 mRNA]] (PMID 23538867)
- mithramycin A promotes the reaction [astaxanthine inhibits the reaction [1-Methyl-4-phenyl-1,2,3,6-tetrahydropyridine results in increased expression of GRIN1 protein]] (PMID 23538867)
- [3,4-dihydroxybenzoate co-treated with 1-Methyl-4-phenyl-1,2,3,6-tetrahydropyridine metabolite] affects the localization of HIF1A protein (PMID 19679656)
- [salicylaldehyde isonicotinoyl hydrazone co-treated with 1-Methyl-4-phenyl-1,2,3,6-tetrahydropyridine metabolite] affects the localization of HIF1A protein (PMID 19679656)
- guggulu extract inhibits the reaction [1-Methyl-4-phenyl-1,2,3,6-tetrahydropyridine results in decreased expression of IL1A mRNA] (PMID 22940226)
- Ceftriaxone inhibits the reaction [1-Methyl-4-phenyl-1,2,3,6-tetrahydropyridine results in increased expression of IL1B protein] (PMID 25053526)
- guggulu extract inhibits the reaction [1-Methyl-4-phenyl-1,2,3,6-tetrahydropyridine results in increased expression of IL1B mRNA] (PMID 22940226)
- nimesulide inhibits the reaction [1-Methyl-4-phenyl-1,2,3,6-tetrahydropyridine results in increased expression of IL1B mRNA] (PMID 22940226)
- ropinirole inhibits the reaction [1-Methyl-4-phenyl-1,2,3,6-tetrahydropyridine results in increased expression of IL1B protein] (PMID 25053526)
- ropinirole promotes the reaction [Ceftriaxone inhibits the reaction [1-Methyl-4-phenyl-1,2,3,6-tetrahydropyridine results in increased expression of IL1B protein]] (PMID 25053526)
- guggulu extract inhibits the reaction [1-Methyl-4-phenyl-1,2,3,6-tetrahydropyridine results in decreased expression of IL6 mRNA] (PMID 22940226)
- nimesulide inhibits the reaction [1-Methyl-4-phenyl-1,2,3,6-tetrahydropyridine results in decreased expression of IL6 mRNA] (PMID 22940226)
- guggulu extract inhibits the reaction [1-Methyl-4-phenyl-1,2,3,6-tetrahydropyridine results in increased expression of NOS2 protein] (PMID 22940226)
- nimesulide inhibits the reaction [1-Methyl-4-phenyl-1,2,3,6-tetrahydropyridine results in increased expression of NOS2 protein] (PMID 22940226)
- guggulu extract inhibits the reaction [1-Methyl-4-phenyl-1,2,3,6-tetrahydropyridine results in increased expression of PTGS2 protein] (PMID 22940226)
- nimesulide inhibits the reaction [1-Methyl-4-phenyl-1,2,3,6-tetrahydropyridine results in increased expression of PTGS2 protein] (PMID 22940226)
- guggulu extract inhibits the reaction [1-Methyl-4-phenyl-1,2,3,6-tetrahydropyridine affects the localization of RELA protein] (PMID 22940226)
- nimesulide inhibits the reaction [1-Methyl-4-phenyl-1,2,3,6-tetrahydropyridine affects the localization of RELA protein] (PMID 22940226)
- U 0126 promotes the reaction [1-Methyl-4-phenyl-1,2,3,6-tetrahydropyridine results in increased expression of SNCA mRNA alternative form] (PMID 19857570)
- 1-Methyl-4-phenyl-1,2,3,6-tetrahydropyridine results in increased expression of and affects the localization of SP1 protein (PMID 23538867)
- astaxanthine inhibits the reaction [1-Methyl-4-phenyl-1,2,3,6-tetrahydropyridine results in increased expression of SP1 mRNA] (PMID 23538867)
- astaxanthine inhibits the reaction [1-Methyl-4-phenyl-1,2,3,6-tetrahydropyridine results in increased expression of SP1 protein] (PMID 23538867)
- astaxanthine promotes the reaction [mithramycin A inhibits the reaction [1-Methyl-4-phenyl-1,2,3,6-tetrahydropyridine results in increased expression of SP1 mRNA]] (PMID 23538867)
- astaxanthine promotes the reaction [mithramycin A inhibits the reaction [1-Methyl-4-phenyl-1,2,3,6-tetrahydropyridine results in increased expression of SP1 protein]] (PMID 23538867)
- [mithramycin A co-treated with astaxanthine] inhibits the reaction [1-Methyl-4-phenyl-1,2,3,6-tetrahydropyridine results in increased expression of and affects the localization of SP1 protein] (PMID 23538867)
- mithramycin A inhibits the reaction [1-Methyl-4-phenyl-1,2,3,6-tetrahydropyridine results in increased expression of SP1 mRNA] (PMID 23538867)
- mithramycin A inhibits the reaction [1-Methyl-4-phenyl-1,2,3,6-tetrahydropyridine results in increased expression of SP1 protein] (PMID 23538867)
- mithramycin A promotes the reaction [astaxanthine inhibits the reaction [1-Methyl-4-phenyl-1,2,3,6-tetrahydropyridine results in increased expression of SP1 mRNA]] (PMID 23538867)
- mithramycin A promotes the reaction [astaxanthine inhibits the reaction [1-Methyl-4-phenyl-1,2,3,6-tetrahydropyridine results in increased expression of SP1 protein]] (PMID 23538867)
- Ceftriaxone inhibits the reaction [1-Methyl-4-phenyl-1,2,3,6-tetrahydropyridine results in increased expression of TNF protein] (PMID 25053526)
- guggulu extract inhibits the reaction [1-Methyl-4-phenyl-1,2,3,6-tetrahydropyridine results in increased expression of TNF mRNA] (PMID 22940226)
- nimesulide inhibits the reaction [1-Methyl-4-phenyl-1,2,3,6-tetrahydropyridine results in increased expression of TNF mRNA] (PMID 22940226)
- ropinirole inhibits the reaction [1-Methyl-4-phenyl-1,2,3,6-tetrahydropyridine results in increased expression of TNF protein] (PMID 25053526)
- ropinirole promotes the reaction [Ceftriaxone inhibits the reaction [1-Methyl-4-phenyl-1,2,3,6-tetrahydropyridine results in increased expression of TNF protein]] (PMID 25053526)

Effects on cell and tissue processes:
- [Buthionine Sulfoximine co-treated with 1-Methyl-4-phenyl-1,2,3,6-tetrahydropyridine] results in increased cell death, in Substantia Nigra (PMID 8724674)
- [[Glucose deficiency co-treated with Galactose] results in increased susceptibility to 1-Methyl-4-phenyl-1,2,3,6-tetrahydropyridine metabolite] which results in increased cell death, in Dopaminergic Neurons, Cell Line, Transformed (PMID 27324791)
- [Glucose deficiency results in increased susceptibility to 1-Methyl-4-phenyl-1,2,3,6-tetrahydropyridine metabolite] which results in increased cell death, in Dopaminergic Neurons, Cell Line, Transformed (PMID 27324791)
- 1-Methyl-4-phenyl-1,2,3,6-tetrahydropyridine results in decreased cell population proliferation, in PC12 Cells (PMID 23538867)
- astaxanthine inhibits the reaction [1-Methyl-4-phenyl-1,2,3,6-tetrahydropyridine results in decreased cell population proliferation], in PC12 Cells (PMID 23538867)
- mithramycin A inhibits the reaction [1-Methyl-4-phenyl-1,2,3,6-tetrahydropyridine results in decreased cell population proliferation], in PC12 Cells (PMID 23538867)
- mithramycin A promotes the reaction [astaxanthine inhibits the reaction [1-Methyl-4-phenyl-1,2,3,6-tetrahydropyridine results in decreased cell population proliferation]], in PC12 Cells (PMID 23538867)
- 1-Methyl-4-phenyl-1,2,3,6-tetrahydropyridine results in decreased choline transport, in Brain, Microvessels, Endothelial Cells, Cell Line (PMID 11406107)
- [1-Methyl-4-phenyl-1,2,3,6-tetrahydropyridine results in decreased choline transport] which results in decreased uptake of Choline, in Brain, Microvessels, Endothelial Cells, Cell Line (PMID 11406107)
- 1-Methyl-4-phenyl-1,2,3,6-tetrahydropyridine results in increased detection of oxidative stress, in Brain (PMID 25053526)
- Ceftriaxone inhibits the reaction [1-Methyl-4-phenyl-1,2,3,6-tetrahydropyridine results in increased detection of oxidative stress], in Brain (PMID 25053526)
- ropinirole inhibits the reaction [1-Methyl-4-phenyl-1,2,3,6-tetrahydropyridine results in increased detection of oxidative stress], in Brain (PMID 25053526)
- ropinirole promotes the reaction [Ceftriaxone inhibits the reaction [1-Methyl-4-phenyl-1,2,3,6-tetrahydropyridine results in increased detection of oxidative stress]], in Brain (PMID 25053526)
- 1-Methyl-4-phenyl-1,2,3,6-tetrahydropyridine results in decreased glutathione biosynthetic process, in Brain (PMID 25053526)
- Ceftriaxone inhibits the reaction [1-Methyl-4-phenyl-1,2,3,6-tetrahydropyridine results in decreased glutathione biosynthetic process], in Brain (PMID 25053526)
- ropinirole inhibits the reaction [1-Methyl-4-phenyl-1,2,3,6-tetrahydropyridine results in decreased glutathione biosynthetic process], in Brain (PMID 25053526)
- ropinirole promotes the reaction [Ceftriaxone inhibits the reaction [1-Methyl-4-phenyl-1,2,3,6-tetrahydropyridine results in decreased glutathione biosynthetic process]], in Brain (PMID 25053526)
